Category: FAD
Organism: Homo sapiens
Source: UniProt keyword, keyword

Members (111):
ACAD10, ACAD11, ACAD8, ACAD9, ACADL, ACADM, ACADS, ACADSB, ACADVL, ACOX1, ACOX2, ACOX3, ACOXL, AGPS, AIFM1, AIFM2, AIFM3, AOX1, CHDH, COQ6, CRY1, CRY2, CYB5R1, CYB5R2, CYB5R3, CYB5R4, CYB5RL, CYBB, D2HGDH, DAO, DDO, DHCR24, DLD, DMGDH, DPYD, DUOX1, DUOX2, ERO1A, ERO1B, ETFA, ETFDH, FDXR, FLAD1, FMO1, FMO2, FMO3, FMO4, FMO5, FMO6P, FOXRED1
FOXRED2, GCDH, GFER, GPD2, GSR, IL4I1, IVD, KDM1A, KDM1B, KMO, L2HGDH, LDHD, MAOA, MAOB, MICAL1, MICAL2, MICAL3, MMACHC, MTHFR, MTO1, MTRR, NDOR1, NDUFA10, NDUFA9, NOS1, NOS2, NOS3, NOX1, NOX5, NQO1, NQO2, OSGIN1, OSGIN2, PAOX, PCYOX1, PCYOX1L, PIPOX, POR, PPOX, PRODH, PRODH2, PYROXD1, PYROXD2, QSOX1, QSOX2, RETSAT, RNLS, SARDH, SDHA, SMOX
SQLE, SQOR, STEAP1, STEAP2, STEAP3, STEAP4, TKFC, TXNRD1, TXNRD2, TXNRD3, XDH